Relations of Homo sapiens NAV3 in Comparative Toxicogenomics Database, through Pathway Commons
Gene-to-gene relations here were derived automatically, often by joining two papers through a shared chemical. They need not mean that one gene acts on the other.

NAV3 has its expression controlled by NOG [PMID 27188386]; TGFB1 [PMID 30165855].
NAV3 is affected by 17beta-estradiol [PMID 22574217, 30165855]; 2-palmitoylglycerol [PMID 37199045]; 4,4'-sulfonyldiphenol [PMID 30616060, 31601247]; 8-Br-cAMP [PMID 22079614]; Arsenic Trioxide [PMID 15761015, 22521957]; BKM120 [PMID 36139627]; CGP 52608 [PMID 28238834]; Copper [PMID 20971185]; FR900359 [PMID 37730182]; Lactic Acid [PMID 30851411]; Mercury [PMID 16823088]; N(alpha)-methyl-L-tryptophan [PMID 31054353]; S-(1,2-dichlorovinyl)-L-cysteine [PMID 35811015]; Vitamin E [PMID 19244175]; aflatoxin B1 [PMID 30157460]; all-trans-retinoic acid [PMID 21934132]; belinostat [PMID 26272509]; benzo[a]pyrene [PMID 27901495, 30157460]; benzo[a]pyrene diol epoxide I [PMID 20382639]; benzo[e]pyrene [PMID 30157460]; bisphenol A [PMID 28505145, 31601247]; calcitriol [PMID 16002434, 21592394]; cisplatin [PMID 27392435]; crocidolite asbestos [PMID 18687144]; dexamethasone [PMID 25047013].
NAV3 is affected by dorsomorphin [PMID 27188386]; doxorubicin [PMID 29803840, 30031762]; folic acid [PMID 21867686]; formaldehyde [PMID 20655997, 28937961]; fulvestrant [PMID 31601247]; gallic acid [PMID 34408198]; lipopolysaccharide [PMID 28070326, 35811015]; methapyrilene [PMID 30157460]; methylarsonous acid [PMID 24625837]; methylisothiazolinone [PMID 31629900]; methylmercury chloride [PMID 28001369]; nickel sulfate [PMID 17382205, 22714537]; panobinostat [PMID 26272509, 27188386]; pentanal [PMID 26079696]; progesterone [PMID 20864642]; propanal [PMID 26079696]; silicon dioxide [PMID 25351596, 25895662]; sodium arsenite [PMID 22714537, 29361514, 34032870]; sotorasib [PMID 36139627]; sunitinib [PMID 31533062]; tert-butyl hydroperoxide [PMID 15336504]; testosterone [PMID 21592394]; thimerosal [PMID 27188386]; trametinib [PMID 36139627]; trichostatin A [PMID 24935251, 26272509, 26705709, 27188386].
NAV3 is affected by valproic acid [PMID 24383497, 24935251, 27188386, 28001369]; vorinostat [PMID 26272509, 27188386].
NAV3 is in a complex with RORA.